A KEGG ortholog group

[Functional classification]
  KEGG Orthology (KO) > Brite Hierarchies > Protein families: signaling and cellular processes > Prokaryotic defense system
  Prokaryotic defense system > Toxin-antitoxin system (TA system) > Type II TA system > YoeB-YefM

Name of this ortholog: toxin YoeB
KEGG ortholog K19158
Symbol: yoeB
EC: 3.1.-.-

[Genes in model organisms]
  Escherichia coli K-12 MG1655: yoeB
  Mycobacterium tuberculosis H37Rv: relK

[Cross-references]
  COG: COG4115

[References]
  Kedzierska B et al. Toxin-antitoxin regulation: bimodal interaction of YefM-YoeB with paired DNA palindromes exerts transcriptional autorepression. Nucleic Acids Res 35:325-39 (2007) doi:10.1093/nar/gkl1028
